YJL163C (SGD:S000003699)
Organism: Saccharomyces cerevisiae S288C
Type: Gene Ontology causal activity model

Annotated activities:
- YJL163C has no recorded biological process [GO_REF:0000015]
- YJL163C has no recorded molecular function [GO_REF:0000015]
Other statements:
- YJL163C (located in fungal-type vacuole membrane) [PMID 26928762]